Reaction: UDPglucose + Indole-3-acetate <-> UDP + Indole-3-acetyl-beta-1-D-glucose (SABIO-RK)
MetaNetX Reaction: MNXR152051
MetaCyc Reaction: 2.4.1.121-RXN

Arabidopsis thaliana: indole-3-acetate beta-glucosyltransferase (EC 2.4.1.121), UGT84B1 (O22182). Source: Identification and biochemical characterization of an Arabidopsis indole-3-acetic acid glucosyltransferase (PMID 11042207).
  - Indole-3-acetate + UDPglucose => Indole-3-acetyl-beta-1-D-glucose + UDP; activated by Mg2+; recombinant; pH 7.6, 30 °C; Vmax 0.00018 ± 3e-05 katal g^-1, concentration(Mg2+) 0.0025 M, concentration(UDPglucose) 0 to 0.005 M, concentration(Indole-3-acetate) 0 to 0.001 M, Km(UDPglucose) 0.00025 ± 7e-05 M, Km(Indole-3-acetate) 0.00024 ± 9e-05 M